MNXR110591: R06852

Reaction: 4-aminophenol (MNXM1712) + H2O (WATER) = NH4(+) (MNXM729302) + 1,4-benzoquinone (MNXM740100)
Not balanced or not checked.
EC numbers: 1.4.-.-

The same reaction in each source database:
- KEGG R06852: 4-Hydroxyaniline + H2O <=> p-Benzoquinone + Ammonia
- ModelSEED rxn04667 (R06852): H2O + p-Aminophenol = NH3 + H+ + Chinone
